Regulon: HrcA regulon
Organism: Clostridium perfringens ATCC 13124
Source: RegPrecise 3
Regulator type: Transcription factor
Regulation mode: repressor
Size: 7 genes in 3 operons
Method: comparative genomics reconstruction; positions are relative to the first gene's start codon
Biological process: Heat shock response
Effector: Heat shock
Regulator family: HrcA
Regulator locus tag: CPF_2292
Regulog: HrcA - Clostridia-1

Regulated operons:
- hrcA-grpE-dnaK-dnaJ. Site: TTAGCACTCGTTCAGAGTGAGTGCTAA at -43 (score 7.5). Genes: hrcA (CPF_2292): Heat-inducible transcription repressor HrcA; grpE (CPF_2291): Heat shock protein GrpE; dnaK (CPF_2290): Chaperone protein DnaK; dnaJ (CPF_2289): Chaperone protein DnaJ.
- groES-groEL. Site: TTAGCACTCTATATTAATGAGTGCTAA at -64 (score 7.9). Genes: groES (CPF_2574): Heat shock protein 60 family co-chaperone GroES; groEL (CPF_2573): Heat shock protein 60 family chaperone GroEL.
- htpG. Site: TTAGCACTCAAGTTGTTAGAGTGCTAA at -63 (score 7.1). Genes: htpG (CPF_0417): Chaperone protein HtpG.
